CLDN1
Organism: Homo sapiens
Protein name: Claudin-1

Receptors in cell-cell communication lists:
CLDN2 (Claudin-2): listed by CellCall (via LIANA), Cellinker (via LIANA), NicheNet v2
CLDN1 (Claudin-1): listed by CellChatDB v2; CLDN signalling; cell-cell contact; PMID 31942240
CLDN3 (Claudin-3): listed by CellCall (via LIANA)
MMP2 (72 kDa type IV collagenase): listed by NicheNet v2